One subsystem of Oliveira2022 - GSM Model of the Xylella fastidiosa’s_iMS508 (BioModels MODEL2205020002), a genome-scale metabolic model of Xylella fastidiosa: 15 reactions and 20 genes.

- N-Acetylornithine + Carbamoyl phosphate => Orthophosphate + N-Acetyl-L-citrulline in the cytoplasmic. Carbamoylphosphate+N-Acetylornithine=>Orthophosphate+N-Acetyl-L-citrulline (EC 2.1.3.9), encoded by B9J09_RS09610.
- N-Acetyl-L-citrulline + H2O <=> Acetate + L-Citrulline in the cytoplasmic. N-Acetyl-L-citrulline+H2O<=>Acetate+L-Citrulline (EC 3.5.1.16), encoded by B9J09_RS09600.
- N-Acetylornithine + H2O <=> Acetate + L-Ornithine in the cytoplasmic. N-Acetylornithine+H2O<=>Acetate+L-Ornithine (EC 3.5.1.16, 3.5.1.14), encoded by B9J09_RS09600.
- L-Aspartate + L-Citrulline + ATP => Diphosphate + N-(L-Arginino)succinate + AMP in the cytoplasmic. ATP+L-Citrulline+L-Aspartate=>AMP+Diphosphate+N-(L-Arginino)succinate (EC 6.3.4.5), encoded by B9J09_RS09605.
- N-(L-Arginino)succinate => Fumarate + L-Arginine in the cytoplasmic. N-(L-Arginino)succinate=>Fumarate+L-Arginine (EC 4.3.2.1), encoded by B9J09_RS09585.
- N-Acetylornithine + 2-Oxoglutarate <=> N-Acetyl-L-glutamate 5-semialdehyde + L-Glutamate in the cytoplasmic. N-Acetylornithine+2-Oxoglutarate<=>N-Acetyl-L-glutamate5-semialdehyde+L-Glutamate (EC 2.6.1.11), encoded by B9J09_RS07665.
- Ammonia + ATP + L-Glutamate => L-Glutamine + ADP + Orthophosphate in the cytoplasmic. ATP+L-Glutamate+Ammonia=>ADP+Orthophosphate+L-Glutamine (EC 6.3.1.2), encoded by B9J09_RS05975.
- L-Glutamine + H2O => Ammonia + L-Glutamate in the cytoplasmic. L-Glutamine+H2O=>L-Glutamate+Ammonia (EC 1.4.1.13, 1.4.1.14, 3.5.1.2, 6.3.5.5, 6.3.5.4, 3.5.1.38), encoded by (B9J09_RS11570 and B9J09_RS11565) or B9J09_RS03840 or B9J09_RS02200 or B9J09_RS02915 or (B9J09_RS09160 and B9J09_RS09165) or B9J09_RS00495 or B9J09_RS08285.
- L-Alanine + 2-Oxoglutarate <=> L-Glutamate + Pyruvate in the cytoplasmic. L-Alanine+2-Oxoglutarate<=>Pyruvate+L-Glutamate (EC 2.6.1.2), encoded by B9J09_RS03075.
- NADP+ + L-Glutamate + H2O <=> NADPH + Ammonia + H+ + 2-Oxoglutarate in the cytoplasmic. L-Glutamate+NADP++H2O<=>2-Oxoglutarate+Ammonia+NADPH+H+ (EC 1.4.1.4, 1.4.1.3, 1.4.1.13), encoded by B9J09_RS11565 and B9J09_RS11570.
- L-Aspartate + 2-Oxoglutarate <=> Oxaloacetate + L-Glutamate in the cytoplasmic. L-Aspartate+2-Oxoglutarate<=>Oxaloacetate+L-Glutamate (EC 2.6.1.57), encoded by B9J09_RS00150.
- L-Glutamate + Acetyl-CoA => N-Acetyl-L-glutamate + CoA in the cytoplasmic. Acetyl-CoA+L-Glutamate=>CoA+N-Acetyl-L-glutamate (EC 2.3.1.1), encoded by B9J09_RS09595.
- N-Acetyl-L-glutamate + ATP => ADP + N-Acetyl-L-glutamate 5-phosphate in the cytoplasmic. ATP+N-Acetyl-L-glutamate=>ADP+N-Acetyl-L-glutamate5-phosphate (EC 2.7.2.8), encoded by B9J09_RS09595.
- NADPH + N-Acetyl-L-glutamate 5-phosphate + H+ => NADP+ + N-Acetyl-L-glutamate 5-semialdehyde + Orthophosphate in the cytoplasmic. N-Acetyl-L-glutamate5-phosphate+NADPH+H+=>N-Acetyl-L-glutamate5-semialdehyde+Orthophosphate+NADP+ (EC 1.2.1.38), encoded by B9J09_RS09590.
- NAD+ + H2O + L-Glutamate <=> Ammonia + NADH + H+ + 2-Oxoglutarate in the cytoplasmic. L-Glutamate+NAD++H2O<=>2-Oxoglutarate+Ammonia+NADH+H+ (EC 1.4.1.2, 1.4.1.3), encoded by B9J09_RS04430.

Subsystem: Arginine biosynthesis